Transport, extracellular in an organism that the file does not name
Subsystem of OptFlux repository model iCyp752, a genome-scale metabolic model of an organism that the file does not name. It holds 2 reactions and 3 genes.
The model file names no subsystems; reactions are grouped by the subsystem or pathway that their identifiers have in BiGG, VMH, KEGG or MetaCyc, so a group may be only a fragment of its pathway.

1. ammonium transport via diffusion (NH4t)
   NH3 [periplasm] ⇌ NH3 [cytosol]
   Genes: PCC8801_1229 or PCC8801_3674

2. nitrite transport via proton symport (NO2t2)
   H+ [periplasm] + Nitrite [periplasm] ⇌ H+ [cytosol] + Nitrite [cytosol]
   Genes: PCC8801_2467